Human-GEM: genome-scale metabolic model of Homo sapiens
Genome-scale metabolic models are valuable tools to study metabolism and provide a scaffold for the integrative analysis of omics data. This is the latest version of Human-GEM, which is a genome-scale metabolic model of a generic human cell. The objective of Human-GEM is to serve as a community model for enabling integrative and mechanistic studies of human metabolism.

The model has 12677 reactions, 8349 metabolites and 2859 genes. Metabolites by compartment: cytosol 3279, extracellular 1654, endoplasmic reticulum 974, mitochondria 928, peroxisome 501, lysosome 449, Golgi apparatus 358, nucleus 204, inner mitochondria 2.

Subsystems (reactions, genes):
- Transport reactions: 4012, 533
- Exchange/demand reactions: 1652, 0
- Drug metabolism: 572, 54
- Fatty acid oxidation: 419, 77
- Peptide metabolism: 251, 6
- Bile acid biosynthesis: 224, 81
- Formation and hydrolysis of cholesterol esters: 179, 4
- Leukotriene metabolism: 170, 175
- Isolated: 155, 509
- Xenobiotics metabolism: 155, 106
- Phenylalanine, tyrosine and tryptophan biosynthesis: 148, 121
- Carnitine shuttle (endoplasmic reticular): 131, 6
- Nucleotide metabolism: 125, 146
- Sphingolipid metabolism: 123, 118
- Arachidonic acid metabolism: 120, 104
- Carnitine shuttle (mitochondrial): 112, 7
- Purine metabolism: 106, 129
- Glycerophospholipid metabolism: 103, 108
- Arginine and proline metabolism: 97, 56
- N-glycan metabolism: 95, 69
- Retinol metabolism: 94, 122
- Inositol phosphate metabolism: 93, 99
- Steroid metabolism: 90, 62
- Miscellaneous: 80, 104
- Omega-3 fatty acid metabolism: 78, 55
- Pyrimidine metabolism: 76, 62
- Glycerolipid metabolism: 76, 64
- Keratan sulfate degradation: 76, 13
- Fatty acid biosynthesis: 75, 31
- Tyrosine metabolism: 73, 49
- Acyl-CoA hydrolysis: 68, 8
- Fatty acid activation (cytosolic): 67, 14
- Prostaglandin biosynthesis: 67, 57
- Estrogen metabolism: 66, 65
- Folate metabolism: 64, 18
- Omega-6 fatty acid metabolism: 63, 33
- Glycine, serine and threonine metabolism: 60, 55
- Eicosanoid metabolism: 59, 40
- Keratan sulfate biosynthesis: 59, 21
- Carnitine shuttle (cytosolic): 57, 3
- Beta oxidation of even-chain fatty acids (mitochondrial): 57, 15
- Fatty acid activation (endoplasmic reticular): 55, 8
- Valine, leucine, and isoleucine metabolism: 52, 53
- Cholesterol metabolism: 52, 30
- Glycosphingolipid biosynthesis-lacto and neolacto series: 51, 27
- Pool reactions: 48, 11
- Beta oxidation of even-chain fatty acids (peroxisomal): 47, 6
- Cysteine and methionine metabolism: 45, 38
- Chondroitin / heparan sulfate biosynthesis: 45, 43
- Blood group biosynthesis: 45, 19
- Chondroitin sulfate degradation: 44, 16
- Vitamin E metabolism: 44, 79
- Fatty acid metabolism: 44, 10
- Glycolysis / Gluconeogenesis: 43, 68
- Lysine metabolism: 42, 45
- Alanine, aspartate and glutamate metabolism: 41, 35
- Starch and sucrose metabolism: 38, 27
- Beta oxidation of unsaturated fatty acids (n-9) (peroxisomal): 38, 7
- Beta oxidation of odd-chain fatty acids (mitochondrial): 38, 11
- Nicotinate and nicotinamide metabolism: 38, 43
- Glycosphingolipid biosynthesis-ganglio series: 37, 25
- Androgen metabolism: 36, 22
- Amino sugar and nucleotide sugar metabolism: 35, 32
- Protein degradation: 35, 18
- Linoleate metabolism: 35, 59
- Tricarboxylic acid cycle and glyoxylate/dicarboxylate metabolism: 34, 41
- Bile acid recycling: 33, 15
- Pyruvate metabolism: 32, 43
- Fatty acid biosynthesis (even-chain): 32, 6
- Fatty acid biosynthesis (unsaturated): 32, 14
- Glycosylphosphatidylinositol (GPI)-anchor biosynthesis: 31, 27
- Heparan sulfate degradation: 30, 13
- Fatty acid biosynthesis (odd-chain): 29, 1
- Porphyrin metabolism: 28, 23
- Vitamin D metabolism: 28, 8
- Cholesterol biosynthesis 1 (Bloch pathway): 27, 19
- Biopterin metabolism: 27, 12
- Pentose phosphate pathway: 26, 25
- Propanoate metabolism: 25, 31
- Glycosphingolipid metabolism: 25, 59
- Pantothenate and CoA metabolism: 25, 13
- Protein assembly: 24, 13
- Metabolism of other amino acids: 23, 25
- Fructose and mannose metabolism: 22, 27
- Beta oxidation of poly-unsaturated fatty acids (mitochondrial): 22, 8
- Aminoacyl-tRNA biosynthesis: 21, 21
- Beta oxidation of unsaturated fatty acids (n-9) (mitochondrial): 21, 12
- Histidine metabolism: 20, 43
- Fatty acid elongation (even-chain): 20, 14
- Acylglycerides metabolism: 20, 37
- Beta oxidation of phytanic acid (peroxisomal): 20, 9
- Phosphatidylinositol phosphate metabolism: 20, 21
- Galactose metabolism: 19, 21
- O-glycan metabolism: 19, 31
- Serotonin and melatonin biosynthesis: 19, 38
- Beta oxidation of di-unsaturated fatty acids (n-6) (peroxisomal): 18, 7
- Beta oxidation of di-unsaturated fatty acids (n-6) (mitochondrial): 18, 13
- Tryptophan metabolism: 17, 20
- Glutathione metabolism: 17, 32
- Beta oxidation of unsaturated fatty acids (n-7) (mitochondrial): 17, 12
- Terpenoid backbone biosynthesis: 17, 16
- Pentose and glucuronate interconversions: 16, 10
- Beta-alanine metabolism: 16, 18
- Cholesterol biosynthesis 3 (Kandustch-Russell pathway): 16, 9
- Ether lipid metabolism: 16, 42
- Ascorbate and aldarate metabolism: 15, 10
- Artificial reactions: 14, 0
- Sulfur metabolism: 13, 25
- Beta oxidation of branched-chain fatty acids (mitochondrial): 13, 10
- Butanoate metabolism: 12, 16
- Fatty acid elongation (odd-chain): 12, 14
- Fatty acid desaturation (even-chain): 12, 4
- Biotin metabolism: 12, 2
- Dietary fiber binding: 12, 0
- Glycosphingolipid biosynthesis-globo series: 11, 14
- Glucocorticoid biosynthesis: 11, 8
- Vitamin B6 metabolism: 11, 7
- Oxidative phosphorylation: 10, 100
- ROS detoxification: 10, 4
- Ubiquinone synthesis: 10, 4
- C5-branched dibasic acid metabolism: 9, 6
- Vitamin A metabolism: 9, 7
- Protein modification: 8, 8
- Carnitine shuttle (peroxisomal): 8, 6
- Beta oxidation of unsaturated fatty acids (n-7) (peroxisomal): 8, 6
- Riboflavin metabolism: 7, 9
- Thiamine metabolism: 7, 6
- Phenylalanine metabolism: 6, 3
- Lipoic acid metabolism: 5, 11
- Cholesterol biosynthesis 2: 4, 3
- Ubiquinone and other terpenoid-quinone biosynthesis: 4, 1
- Vitamin B12 metabolism: 3, 2
- Heme degradation: 3, 3
- Fatty acid desaturation (odd-chain): 2, 2
- Alkaloids biosynthesis: 2, 0
- Vitamin C metabolism: 2, 3
- Vitamin B2 metabolism: 2, 2
- Hippurate metabolism: 2, 0
- octane oxidation: 2, 3
- Toluene degradation: 2, 1
- Insect hormone biosynthesis: 2, 1
- Beta oxidation of odd-chain fatty acids (peroxisomal): 1, 0
- Glyoxylate and dicarboxylate metabolism: 1, 2
- Urea cycle: 1, 0
- Triacylglycerol synthesis: 1, 0
- Fatty acid degradation: 1, 1

Biomass reaction biomass reaction (HMR composition): alanine [cytosol] + arginine [cytosol] + asparagine [cytosol] + aspartate [cytosol] + cholesterol [cytosol] + cholesterol-ester pool [endoplasmic reticulum] + CL pool [cytosol] + cofactors and vitamins [cytosol] + cysteine [cytosol] + DNA [nucleus] + DNA-5-methylcytosine [nucleus] + glutamate [cytosol] + glutamine [cytosol] + glycine [cytosol] + histidine [cytosol] + isoleucine [cytosol] + leucine [cytosol] + lipid droplet [cytosol] + lysine [cytosol] + methionine [cytosol] + phenylalanine [cytosol] + phosphatidate-LD-TAG pool [cytosol] + PI pool [cytosol] + proline [cytosol] + RNA [cytosol] + serine [cytosol] + SM pool [cytosol] + threonine [cytosol] + tryptophan [cytosol] + tyrosine [cytosol] + valine [cytosol] + glycogen [cytosol] => biomass [cytosol]

Biomass reaction Generic Human Biomass Reaction: 0.505626 alanine [cytosol] + 0.35926 arginine [cytosol] + 0.279425 asparagine [cytosol] + 0.352607 aspartate [cytosol] + 20.7045 ATP [cytosol] + 0.020401 cholesterol [cytosol] + 0.011658 CL pool [cytosol] + 0.039036 CTP [cytosol] + 0.046571 cysteine [cytosol] + 0.013183 dATP [nucleus] + 0.009442 dCTP [nucleus] + 0.009898 dGTP [nucleus] + 0.013091 dTTP [nucleus] + 0.275194 glucose-6-phosphate [cytosol] + 0.385872 glutamate [cytosol] + 0.325996 glutamine [cytosol] + 0.538891 glycine [cytosol] + 0.036117 GTP [cytosol] + 20.6508 H2O [cytosol] + 0.126406 histidine [cytosol] + 0.286078 isoleucine [cytosol] + 0.545544 leucine [cytosol] + 0.592114 lysine [cytosol] + 0.153018 methionine [cytosol] + 0.154463 PC-LD pool [cytosol] + 0.055374 PE-LD pool [cytosol] + 0.002914 PG-CL pool [cytosol] + 0.259466 phenylalanine [cytosol] + 0.023315 PI pool [cytosol] + 0.412484 proline [cytosol] + 0.005829 PS-LD pool [cytosol] + 0.392525 serine [cytosol] + 0.017486 SM pool [cytosol] + 0.31269 threonine [cytosol] + 0.013306 tryptophan [cytosol] + 0.159671 tyrosine [cytosol] + 0.053446 UTP [cytosol] + 0.352607 valine [cytosol] => 20.6508 ADP [cytosol] + 20.6508 H+ [cytosol] + 20.6508 Pi [cytosol] + biomass [cytosol]